Lysine biosynthesis in Chlamydomonas reinhardtii
Subsystem of Chang2011_MetabolicNetworkReconstruction_ChlamydomonasReinhardtii (BioModels MODEL1106200000), a genome-scale metabolic model of Chlamydomonas reinhardtii. It holds 9 reactions and 11 genes.

- L-Aspartate + ATP -> 4-Phospho-L-aspartate + ADP in the chloroplast. aspartate kinase (EC 2.7.2.4), encoded by CRv4_Au5.s10.g807.t1 or CRv4_Au5.s31.g11378.t1.
- 4-Phospho-L-aspartate + H+ + NADPH -> L-Aspartate 4-semialdehyde + NADP+ + Phosphate in the chloroplast. aspartate-semialdehyde dehydrogenase (EC 1.2.1.11), encoded by CRv4_Au5.s2.g9297.t1.
- L-Aspartate 4-semialdehyde + H+ + NADPH -> L-Homoserine + NADP+ in the chloroplast. homoserine dehydrogenase (EC 1.1.1.3), encoded by CRv4_Au5.s2.g8991.t1 or CRv4_Au5.s31.g11378.t1.
- L-Aspartate 4-semialdehyde + Pyruvate -> 2,3-Dihydrodipicolinate + H+ + 2 H2O in the cytosol. dihydrodipicolinate synthase, encoded by CRv4_Au5.s2.g8946.t1.
- 2,3-Dihydrodipicolinate + H+ + NADPH -> NADP+ + 2,3,4,5-Tetrahydrodipicolinate in the cytosol. dihydrodipicolinate reductase (EC 1.5.1.34), encoded by CRv4_Au5.s14.g5615.t1.
- L-Glutamate + H+ + H2O + 2,3,4,5-Tetrahydrodipicolinate <-> LL-2,6-Diaminoheptanedioate + 2-Oxoglutarate in the cytosol. LL-diaminopimelate aminotransferase, encoded by CRv4_Au5.s17.g7728.t1.
- LL-2,6-Diaminoheptanedioate <-> meso-2,6-Diaminoheptanedioate in the cytosol. diaminopimelate epimerase, encoded by CRv4_Au5.s5.g12095.t1.
- meso-2,6-Diaminoheptanedioate + H+ -> CO2 + L-Lysine in the cytosol. diaminopimelate decarboxylase (EC 4.1.1.20), encoded by CRv4_Au5.s1.g1969.t1.
- ATP + L-Lysine + tRNA(Lys) -> AMP + L-Lysine-tRNA (Lys) + Diphosphate in the mitochondria. lysine---tRNA ligase, encoded by CRv4_Au5.s3.g10365.t1 or CRv4_Au5.s6.g13321.t1.

Genes: CRv4_Au5.s2.g9297.t1, CRv4_Au5.s10.g807.t1, CRv4_Au5.s31.g11378.t1, CRv4_Au5.s2.g8991.t1, CRv4_Au5.s17.g7728.t1, CRv4_Au5.s1.g1969.t1, CRv4_Au5.s5.g12095.t1, CRv4_Au5.s2.g8946.t1, CRv4_Au5.s14.g5615.t1, CRv4_Au5.s3.g10365.t1, CRv4_Au5.s6.g13321.t1